Caption: Relative distributions of absolute carbon fluxes in E. coli central carbon metabolism during steady-states I to III (A, top to bottom) and IV to VI (B, top to bottom) of the experiment shown in Fig. . All fluxes are normalized to the specific glucose uptake rates, which correspond to the absolute fluxes given for glucose phosphorylation. Absolute fluxes are also given for the net NAD(P)H formation rate, which corresponds to the total NAD(P)H formation by glucose catabolism minus the amount of NAD(P)H consumed for net biomass synthesis. The contribution of the PP pathway toward glucose-6-phosphate (glucose-6-P) consumption was set to 45% (). PEP, phosphoenolpyruvate; CoA, coenzyme A; OAA, oxaloacetate; MAL, malate; OGA, 2-oxoglutarate; ICT, isocitrate.
Paper: NADH Availability Limits Asymmetric Biocatalytic Epoxidation in a Growing Recombinant Escherichia coli Strain . Bruno Bühler, et al. Appl Environ Microbiol. 2008 Mar;74(5):1436-1446. PMC2258638, F5
Pathway figure: Relative distributions of absolute carbon fluxes in E
